Organism: Pediococcus pentosaceus (strain ATCC 25745 / CCUG 21536 / LMG 10740 / 183-1w)

Sub-pathway: carbamoyl phosphate from bicarbonate
Step 1 of 1: Carbamoyl phosphate synthase large chain, gene carB (PEPE_0316), UniProt Q03HB0, EC 6.3.4.16, 6.3.5.5
  hydrogencarbonate + L-glutamine + 2 ATP + H2O = carbamoyl phosphate + L-glutamate + 2 ADP + phosphate + 2 H(+) [RHEA:18633]
  hydrogencarbonate + NH4(+) + 2 ATP = carbamoyl phosphate + 2 ADP + phosphate + 2 H(+) [RHEA:18029]
  Cofactors: Mg(2+), Mn(2+)
  Evidence for the pathway: by sequence model

Pathway: L-arginine biosynthesis (amino-acid biosynthesis) in Pediococcus pentosaceus (strain ATCC 25745 / CCUG 21536 / LMG 10740 / 183-1w).
